Caption: (a) Under normal conditions, cells acquire adequate amounts of Fe2+ through cellular uptake via DMT1 and degradation of ferritin to maintain the labile iron pool (LIP). (b) However, Mn2+ overexposure competes with Fe2+ for uptake by DMT1. In addition, the accumulation Mn2+ in the cytoplasm disrupts LIP, resulting in enhanced autophagy to degrade ferritin for Fe2+ mobilization. Mn2+-mediated cellular iron depletion also results in the activation of JNK via the TRX-ASK1 pathway, leading to cell death.
Paper: Iron mitigates DMT1-mediated manganese cytotoxicity via the ASK1-JNK signaling axis: Implications of iron supplementation for manganese toxicity. Yee Kit Tai, et al. Sci Rep. 2016;6:21113. PMC4754755, F7
Pathway figure: Iron mitigates DMT1-mediated manganese cytotoxicity via the ASK1-JNK signaling axis: Implications of iron supplementation for manganese toxicity
